Organism: Pseudomonas aeruginosa PAO1
Location: Cytoplasmic Membrane
General function: cation transport, transmembrane transport
Specific function: solute:proton antiporter activity

## Reactions
Na+[cytosol] + H2[periplasm] => Na+[periplasm] + H2[cytosol]

## Gene Ontology
Component: integral component of membrane
Function: solute:proton antiporter activity
Process: cation transport; transmembrane transport

Protein: probable sodium/hydrogen antiporter (PA3660); also called yjcE